# IKBKG-MAVS-TRAF2 complex

Organism: Homo sapiens
Source: CORUM
Cell line: U2OS cells and HeLa S100
Purification: anti tag coimmunoprecipitation
Reference: PMID 23951545

MAVS and TRAF2 form a MAVS-induced ubiquitination-dependent signaling complex with NEMO in vitro.

Subunits (3):
- IKBKG (inhibitor of nuclear factor kappa B kinase regulatory subunit gamma): NF-kappa-B essential modulator
- MAVS (mitochondrial antiviral signaling protein): Mitochondrial antiviral-signaling protein
- TRAF2 (TNF receptor associated factor 2): TNF receptor-associated factor 2

Synonyms: MAVS-TRAF2-NEMO complex
Functions: pattern recognition receptor signaling pathway; positive regulation of type I interferon production; RIG-I signaling pathway; response to dsRNA; innate immune response; defense response to virus
